Possible Homo sapiens genes, matched automatically to the figure's text: TAM, MIF, MTOR, LDHA

Caption: Schematic illustration of the role of human papilloma virus (HPV) oncoproteins in the production of macrophage migration inhibitory factor (MIF). The oncoprotein E6 promotes the activation of the mTOR signaling pathway, thus leading to the upregulation of hypoxia inducible factor 1α (HIF-1α), which enhances the production of MIF and increases the production of lactate. The oncoprotein E7 drives the accumulation of the dimeric form of pyruvate kinase M2 (PKM2), thus leading to the conversion of pyruvate to lactate through lactate dehydrogenase (LDHA). Moreover, PKM2 interacts with HIF-1α to amplify the expression of HIF-1α target genes, including MIF and LDHA. Additionally, the HPV E2 protein localizes to the mitochondrial membrane, leading to the increased production of reactive oxygen species (ROS), which increases the stability of HIF-1α. The enrichment of MIF in the extracellular environment could promote the tumor immune escape by the accumulation of pro-tumoral immune cells such as tumor-associated macrophages (TAM), and by the decrease in antitumoral cells such as cytotoxic T cells, Langerhans/dendritic cells (DC), and natural killer (NK) cells. Complete arrows indicate data from the literature, and the red dotted arrow indicates a hypothesis.
Paper: Involvement of HPV Infection in the Release of Macrophage Migration Inhibitory Factor in Head and Neck Squamous Cell Carcinoma. Nadège Kindt, et al. J Clin Med. 2019 Jan;8(1):75. PMC6352225, F6
Pathway figure: Schematic illustration of the role of human papilloma virus (HPV) oncoproteins in the production of macrophage migration inhibitory factor (MIF)
